Is Retinol Binding Protein 4 a Link Between Adiposity and Cancer?
Is Retinol Binding Protein 4 a Link Between Adiposity and Cancer?. Noa Noy, et al. Horm Mol Biol Clin Investig. ;23(2):39-46. PMC4625546, F1

STRA6 binds extracellular holo-RBP4 and mediates transport of retinol to receptor-associated cellular retinol-binding protein 1 (CRBP1). Retinol transfer triggers phosphorylation of STRA6, resulting in recruitment and activation of JAK2 and its associated transcription factors STAT3/STAT5. Activated STAT translocates to the nucleus where it induces target gene expression. Upon binding retinol, CRBP1 dissociates from STRA6 and delivers retinol to lecithin:retinol acyl transferase (LRAT) which catalyzes the formation of retinylesters. STRA6 (GeneID 64220RBP) was drawn in accordance with prediction of a model generated by the software http://bp.nuap.nagoya-u.ac.jp/sosui.

Automatic matches of the figure's words to Homo sapiens gene names (unchecked): STRA6, JAK2, STAT3, LRAT
